Organism: Campylobacter jejuni subsp. jejuni serotype O:23/36 (strain 81-176)

Sub-pathway: GMP from XMP (L-Gln route)
Step 1 of 1: GMP synthase [glutamine-hydrolyzing], gene guaA (CJJ81176_1264), UniProt A1W0N3, EC 6.3.5.2
  XMP + L-glutamine + ATP + H2O = GMP + L-glutamate + AMP + diphosphate + 2 H(+) [RHEA:11680]
  Function: Catalyzes the synthesis of GMP from XMP.
  Evidence for the pathway: by sequence model

Pathway: GMP biosynthesis (purine metabolism) in Campylobacter jejuni subsp. jejuni serotype O:23/36 (strain 81-176).
